NFATC4: pathway-derived functional interactions
Reactome functional interaction network. Organism: Homo sapiens.

- NFATC4 acts on [catalysis] ACTA1, ACTA2, ACTC1, ACTG2, ADSS1, ADSS2, EDN1, MYH1, MYH13, MYH2, MYH3, MYH4, MYH6, MYH7, MYH7B, MYH8.
- NFATC4 is acted on by [activation, catalysis] PPP3CB.
- NFATC4 is acted on by [catalysis] DCC, PPP3CA, PPP3CC, PPP3R1, PPP3R2.
- NFATC4 is acted on by [expression control] CTCF, EBF1, RAD21, TP53, ZEB1.